Pathway figure: Sclerostin actions
Paper: Modulating Bone Resorption and Bone Formation in Opposite Directions in the Treatment of Postmenopausal Osteoporosis. Natasha M. Appelman-Dijkstra, et al. Drugs. 2015;75(10):1049-1058. PMC4498277, Fig. 2
Candidate Homo sapiens genes, from OCR of the figure and alias matching: LRP4, LRP6, LRP5, PTH

Caption: Schematic representation of sclerostin actions. Osteocyte-produced sclerostin inhibits the proliferation, differentiation, and survival of osteoblasts and reduces bone formation; it also stimulates the production of RANKL by neighboring osteocytes and bone resorption. In osteoblasts, sclerostin binds to LRP5/6 and inhibits the Wnt signaling pathway, an action facilitated by LRP4. Production of sclerostin is decreased by mechanical loading, PTH, estrogens and other factors, and antisclerostin antibodies. LRP low-density lipoprotein receptor-related protein, PTH parathyroid hormone, RANKL receptor activator of nuclear factor kappa-B ligand
